5-nitroanthranilate degradation

Organisms with evidence: Bradyrhizobium sp. JS329, Ralstonia sp. U2, Corynebacterium glutamicum ATCC 13032
Source: MetaCyc
The source copy stores no step order; order and directions below are inferred from shared metabolites.

Identifier: PWY-7044
Pathway class: Nitroaromatic Compound Degradation
Expected taxonomic range: Bacteria

Reactions in order:
1. H+ + 5-nitroanthranilate + H2O => 5-nitrosalicylate + ammonium (EC 3.5.99.8; RXN-11730)
   enzyme: 5-nitroanthranilate aminohydrolase [Bradyrhizobium sp. JS329], encoded by naaA (D3WZ85); cofactors: Mn2+
2. 5-nitrosalicylate + oxygen => 4-nitro-6-oxohepta-2,4-dienedioate + H+ (RXN-14253)
   enzyme: 5-nitrosalicylate 1,2-dioxygenase [Bradyrhizobium sp. JS329], encoded by naaB (D3WZ86)
3. 4-nitro-6-oxohepta-2,4-dienedioate => 2-oxo-3-(5-oxofuran-2-ylidene)propanoate + nitrite (RXN-14254; spontaneous)
   enzyme: 5-nitrosalicylic acid 1,2-dioxygenase [Bradyrhizobium sp. JS329], encoded by naaB (D3WZ86)
4. 2-oxo-3-(5-oxofuran-2-ylidene)propanoate + H2O => 3-maleylpyruvate + H+ (EC 3.1.1.91; RXN-13371)
   enzyme: 2-oxo-3-(5-oxofuran-2-ylidene)propanoate lactonase [Bradyrhizobium sp. JS329], encoded by naaC (F8QQ74)
5. 3-maleylpyruvate => 3-fumarylpyruvate (EC 5.2.1.4; MALEYLPYRUVATE-ISOMERASE-RXN)
   enzyme: maleylpyruvate isomerase [Ralstonia sp. U2], encoded by nagL (O86043); cofactors: glutathione
   enzyme: maleylpyruvate cis-trans isomerase, gene not recorded
   enzyme: maleylpyruvate isomerase [Corynebacterium glutamicum], encoded by nagL (Q8NLC1); cofactors: mycothiol
6. 3-fumarylpyruvate + H2O => H+ + fumarate + pyruvate (EC 3.7.1.20; RXN-10445)
   enzyme: fumarylpyruvate hydrolase [Ralstonia sp. U2], encoded by nagK (O86042)
   enzyme: 3-fumarylpyruvate hydrolase [Bradyrhizobium sp. JS329], encoded by naaD (F8QQ75)

Genes (6): naaA, naaB, naaC, nagL, nagK, naaD
